Pathway figure: Natural products derived from saxitoxin (STX, 9)
Paper: C–H hydroxylation in paralytic shellfish toxin biosynthesis. April L. Lukowski, et al. J Am Chem Soc. 2018 Sep 19;140(37):11863-11869. PMC6558983, F1

Caption: (A) Natural products derived from saxitoxin (STX, 9). The molecules with the highest and lowest Kd are outlined. *The Kd of 11-β-hydroxysaxitoxin (7) has not been determined, but its IC50 value ranks the molecule below saxitoxin in terms of affinity. (B) Previously proposed STX (9) biosynthetic pathway. (C) Saxitoxin gene cluster and potential enzymes involved in late-stage oxygenation.
